Biosynthesis of the lipid-linked oligosaccharide precursor for N-linked glycosylation and known defects in this pathway
Glycosylation and stem cells: Regulatory roles and application of iPSCs in the study of glycosylation-related disorders. Ryan P. Berger, et al. Bioessays. ;38(12):1255-1265. PMC5214967, F1

Biosynthesis of the lipid-linked oligosaccharide precursor for N-linked glycosylation and known defects in this pathway. Scheme depicting the enzymes and proteins involved in the biosynthesis of the 14-sugar lipid-linked oligosaccharide (LLO) precursor for N-glycosylation. This precursor is then transferred to nascent polypeptides by the oligosaccharyltransferase (OST) enzyme complex in a co- and post-translational manner. Red lines under the gene names denote those genes associated with known CDG defects. Mutations in the OST genes STT3A, STT3B, DDOST, TUSC3 and MAGT1 have been identified in human patients.

Text mining of the figure suggests these Homo sapiens genes: PMM2, MPI, ALG13, DPAGT1, DOLK, DPM2, DPM1, DPM3, ALG1, STT3B, STT3A, DAD1, RFT1, ALG12, ALG3, ALG6, ALG10
